MNXR115796: reaction in the MetaNetX namespace

Reaction: an oxidized d-type cytochrome + a reduced b-type cytochrome = an oxidized b-type cytochrome + a reduced d-type cytochrome
Not balanced or not checked.
Compounds:
- an oxidized d-type cytochrome (MNXM148931; metacycM:Cytochromes-D-Oxidized), C34H32FeN4O6*, charge -1, SMILES [*][Fe-]123N4C5=CC6=[N+]1C(=CC1=C(CCC(=O)[O-])C(C)=C(C=C7C(C=C)=C(C)C(=[N+]72)C=C4C(C=C)=C5C)N13)[C@](O)(CCC(=O)[O-])[C@@]6(C)O
- a reduced b-type cytochrome (MNXM726611; metacycM:Cytochromes-B-Reduced), C34H30FeN4O4*, charge -2, SMILES [*][Fe-2]123N4C5=CC6=[N+]1C(=CC1=C(C=C)C(C)=C(C=C7C(C)=C(CCC(=O)[O-])C(=[N+]72)C=C4C(CCC(=O)[O-])=C5C)N13)C(C)=C6C=C
- an oxidized b-type cytochrome (MNXM726594; metacycM:Cytochromes-B-Oxidized), C34H30FeN4O4*, charge -1, SMILES [*][Fe-]123N4C5=CC6=[N+]1C(=CC1=C(C=C)C(C)=C(C=C7C(C)=C(CCC(=O)[O-])C(=[N+]72)C=C4C(CCC(=O)[O-])=C5C)N13)C(C)=C6C=C
- a reduced d-type cytochrome (MNXM726787; metacycM:Cytochromes-D-Reduced), C34H32FeN4O6*, charge -2, SMILES [*][Fe-2]123N4C5=CC6=[N+]1C(=CC1=C(CCC(=O)[O-])C(C)=C(C=C7C(C=C)=C(C)C(=[N+]72)C=C4C(C=C)=C5C)N13)[C@](O)(CCC(=O)[O-])[C@@]6(C)O

The same reaction in each source database:
- MetaCyc CYTD-RED-RXN: a reduced b-type cytochrome + an oxidized d-type cytochrome => an oxidized b-type cytochrome + a reduced d-type cytochrome
